Pathway: glycerophospholipid metabolism
Organism: Rhodopseudomonas palustris (strain TIE-1)

Class: Membrane lipid metabolism

Member: Glycerol-3-phosphate dehydrogenase [NAD(P)+], gene gpsA (Rpal_0255), UniProt B3Q866, EC 1.1.1.94
  dihydroxyacetone phosphate + NADH + H(+) => sn-glycerol 3-phosphate + NAD(+) [RHEA:11092]
  dihydroxyacetone phosphate + NADPH + H(+) => sn-glycerol 3-phosphate + NADP(+) [RHEA:11096]
  Location: Cytoplasm
  Function: Catalyzes the reduction of the glycolytic intermediate dihydroxyacetone phosphate (DHAP) to sn-glycerol 3-phosphate (G3P), the key precursor for phospholipid synthesis.
  Evidence for the pathway: by sequence model
